Cyclohexa-1,5-diene-1-carbonyl-CoA
KEGG compound C06322
Also called: Cyclohexa-1,5-diene-1-carboxyl-CoA; Cyclohexa-1,5-dienecarbonyl-CoA; Cyclohex-1,5-diene-1-carbonyl-CoA; S-1,5-Cyclohexadiene-1-carboxylate coenzymeA

Properties
- Formula: C28H42N7O17P3S
- Exact mass: 873.1571
- Mol weight: 873.66

Reactions
- Benzoyl-CoA + Reduced ferredoxin + 2 ATP + 2 H2O <=> Cyclohexa-1,5-diene-1-carbonyl-CoA + Oxidized ferredoxin + 2 Orthophosphate + 2 ADP (R02451, EC 1.3.7.8)
- Cyclohexa-1,5-diene-1-carbonyl-CoA + H2O <=> 6-Hydroxycyclohex-1-ene-1-carbonyl-CoA (R05597, EC 4.2.1.100)
- Cyclohexa-1,5-diene-1-carbonyl-CoA <=> Cyclohexa-2,5-diene-1-carbonyl-CoA (R05609)
- Cyclohexa-1,5-diene-1-carbonyl-CoA <=> Cyclohexa-1,4-diene-1-carbonyl-CoA (R05610)
- Cyclohex-1-ene-1-carbonyl-CoA + Electron-transferring flavoprotein <=> Cyclohexa-1,5-diene-1-carbonyl-CoA + Reduced electron-transferring flavoprotein (R09252, EC 1.3.8.10)
- Benzoyl-CoA + Reduced acceptor <=> Cyclohexa-1,5-diene-1-carbonyl-CoA + Acceptor (R10961, EC 1.3.-.-)

Pathways
- Benzoate degradation (map00362)
- Metabolic pathways (map01100)
- Microbial metabolism in diverse environments (map01120)
- Degradation of aromatic compounds (map01220)

Modules
- Benzoyl-CoA degradation, benzoyl-CoA => 3-hydroxypimeloyl-CoA (M00541)

Classification
- Lipids > FA  Fatty acyls > FA07 Fatty esters > FA0705 Fatty acyl CoAs

Cross-references
- CAS: 148471-94-7
- PubChem: 8558
- ChEBI: 15520
- LIPIDMAPS: LMFA07050310
- PDB-CCD: 4KX[PDBj]
- NIKKAJI: J979.010A
